Text mining of the figure suggests these Homo sapiens genes: GRB2, TSC2, TSC1

Caption: Schematic diagram summarizing the signaling pathways relevant to this study. Activation of receptor tyrosine kinases (RTK) results in the recruitment of the adaptor protein insulin receptor substrate (IRS), which results in the activation of PI3K-AKT- mammalian target of rapamycin (mTOR) and Ras-Raf-Mek-ERK (extracellular signal-regulated kinase) pathways. Serine phosphorylation of IRS on the 636/639 and 789 residues is associated with reduced signaling from IRS, whereas Y895 phosphorylation is associated with enhanced signaling. Blockade of mTOR complex 1 (mTORC1) with rapamycin results in the inhibition of S6K, which leads to reduced IRS S636/639 phosphorylation, enhanced phosphorylation of IRS Y895 residue, and the recruitment of the adaptor protein Grb2, resulting in the activation of the ERK pathway. Activated ERK1 associates and phosphorylates Nav1.7, leading to hyperexcitability of sensory neurons. Activation of adenosine monophosphate-activated protein kinase (AMPK) in response to metformin treatment, leads to enhanced IRS S789 phosphorylation (which is an inhibitory phospho site) and reduced phosphorylation of IRS Y895 (which is a phospho site associated with enhanced IRS activity) residue, which suppresses the recruitment of Grb2, thus reversing rapamycin-induced activation of the ERK pathway.
Paper: mTORC1 inhibition induces pain via IRS-1-dependent feedback activation of ERK. Ohannes K. Melemedjian, et al. Pain. ;154(7):1080-1091. PMC3742001, F7
Pathway figure: Schematic diagram summarizing the signaling pathways relevant to this study
